MNXR158316: Palmitoyl Coenzyme A Hydrolase

Reaction: tricosanoyl-CoA (MNXM1104122) + H2O (WATER) = H(+) (MNXM1) + CoA (MNXM727276) + tricosanoate (MNXM87883)
Mass and charge balanced.
Compounds:
- tricosanoyl-CoA (MNXM1104122; chebi:90118), C44H76N7O17P3S, charge -4, SMILES CCCCCCCCCCCCCCCCCCCCCCC(=O)SCCNC(=O)CCNC(=O)[C@H](O)C(C)(C)COP(=O)([O-])OP(=O)([O-])OC[C@H]1O[C@@H](N2C=NC3=C2N=CN=C3N)[C@H](O)[C@@H]1OP(=O)([O-])[O-]
- H2O (WATER; mnx:WATER), H2O, charge 0, SMILES [H]O[H]
- H(+) (MNXM1; mnx:PROTON), H, charge 1, SMILES [H+]
- CoA (MNXM727276; chebi:57287), C21H32N7O16P3S, charge -4, SMILES CC(C)(COP(=O)([O-])OP(=O)([O-])OC[C@H]1O[C@@H](N2C=NC3=C2N=CN=C3N)[C@H](O)[C@@H]1OP(=O)([O-])[O-])[C@@H](O)C(=O)NCCC(=O)NCCS
- tricosanoate (MNXM87883; chebi:79007), C23H45O2, charge -1, SMILES CCCCCCCCCCCCCCCCCCCCCCC(=O)[O-]

The same reaction in each source database:
- BiGG HMR_0328 (Palmitoyl Coenzyme A Hydrolase): Coenzyme A + H+ + Tricosanoic Acid = H2O H2O + Tricosanoyl Coenzyme A
- VMH HMR_0328: Water + Tricosanoyl Coenzyme A => h + Coenzyme A + Tricosanoic acid
